NUDC: innate immunity interactions
Curated in InnateDB. Organism: Homo sapiens.

NUDC interacts with Stat3 (physical association). pull down, epithelial cell, embryonic kidney cell line, PMID 24013128
Ubiquitination reaction involving NUDC and UBB (ubiquitination reaction). ubiquitinase assay, T cell, T-lymphocyte cell line, PMID 24816145